Possible Homo sapiens genes, matched automatically to the figure's text: IDI1

Caption: Biosynthetic pathway of dammarenediol-II and MK4 in P. pastoris. This study was carried out on the basis of the natural triterpene synthesis pathway. By introducing the exogenous PgDDS gene, encoding a dammarenediol synthase, the target compound dammarenediol-II was produced from 2,3-oxidosqualene in P. pastoris. The green arrow indicated the down-regulated gene (ERG7) and the red arrow indicated the overexpressed genes. (For interpretation of the references to colour in this figure legend, the reader is referred to the Web version of this article.)
Paper: Development of synthetic biology tools to engineer Pichia pastoris as a chassis for the production of natural products. Jucan Gao, et al. Synth Syst Biotechnol. 2021 Jun;6(2):110-119. PMC8113645, F3
Pathway figure: Development of synthetic biology tools to engineer Pichia pastoris as a chassis for the production of natural products
